A comparison of gene expression and lipid metabolite changes in RAW264.7 (RAW) and TGEM cells treated with KLA is shown for the sterol biosynthesis pathway
Analysis of inflammatory and lipid metabolic networks across RAW264.7 and thioglycolate-elicited macrophages. Mano R. Maurya, et al. J Lipid Res. 2013 Sep;54(9):2525-2542. PMC3735949, F5

A comparison of gene expression and lipid metabolite changes in RAW264.7 (RAW) and TGEM cells treated with KLA is shown for the sterol biosynthesis pathway. Ctrl, control.

Text mining of the figure suggests these Homo sapiens genes: SQLE, HMGCR, LSS, SC5D, DHCR24, DHCR7, CH25H, SOAT2, CTRL
